A compound

## Properties
  Formula: C20H18O4
  Exact mass: 322.1205
  Mol weight: 322.35

## Classification
  Lipids > PK  Polyketides > PK12 Flavonoids > PK1211 Flavones and Flavonols
  Phytochemical compounds > Flavonoids > Flavonoids > Flavones

The compound described above: 8-(3,3-Dimethylallyl)chrysin
KEGG compound C11325
Also called: 8-(3,3-DMA)chrysin

## Cross-references
  PubChem: 13500
  LIPIDMAPS: LMPK12110166
  KNApSAcK: C00004011
  NIKKAJI: J1.496.153D
